SRPRB (signal recognition particle receptor, B subunit)
Signalling relations curated in SPIKE. Organism: Homo sapiens.

- Upstream: MYC activates (+) SRPRB by transcription regulation. MYC putative target genes [Zeller 2006, PMID 17093053]
- Interacts with: FTSJ1 (Y2H) [PMID 17145710]; TSC22D1 (Y2H) [PMID 17145710, 17353931]; GSTK1 (Y2H) [PMID 17145710]; TNFRSF14 (Y2H) [PMID 17145710]; PHLDA3 (Y2H) [PMID 17145710]; CASP4 (Y2H) [PMID 17145710, 17353931]; ARF6 (Y2H) [PMID 17145710]; STYXL1 (Y2H) [PMID 17145710]; CDK5RAP3 (IP) [PMID 16169070]; MAGEA6 (Y2H) [PMID 17145710]; MAGED1 (Y2H) [PMID 17145710]; VHL (Y2H) [PMID 17145710]; UQCRC1 (Y2H) [PMID 17145710, 17353931]; ILK (Y2H) [PMID 17145710]; PTP4A3 (Y2H) [PMID 17145710, 17353931]; NFKBIB (Y2H) [PMID 17145710]; NDN (Y2H) [PMID 17145710, 17353931]; BRF2 (Y2H) [PMID 17145710]; EIF6 (Y2H) [PMID 17145710]